RHEA:17937: methylglyoxal synthase

Enzyme classification: EC 4.2.3.3, methylglyoxal synthase
Equation: dihydroxyacetone phosphate = methylglyoxal + phosphate
Left side:
- dihydroxyacetone phosphate [glycerone phosphate(2−)]: CHEBI:57642; formula C3H5O6P, charge -2; SMILES O=C(CO)COP(=O)([O-])[O-]
Right side:
- methylglyoxal: CHEBI:17158; formula C3H4O2, charge 0; SMILES CC(=O)C=O
- phosphate [hydrogenphosphate]: CHEBI:43474; formula HO4P, charge -2; SMILES O=P([O-])([O-])O
Reaction SMILES (left to right): O=C(CO)COP(=O)([O-])[O-]>>[H]C(=O)C(C)=O.O=P([O-])([O-])O
Status: approved, chemically balanced.
Gene Ontology function: GO:0008929 methylglyoxal synthase activity
Cross-references: M-CSA M0085; EcoCyc METHGLYSYN-RXN; MetaCyc METHGLYSYN-RXN; KEGG R01016

Enzymes curated in Swiss-Prot (228 proteins, 227 organisms):
- Escherichia coli (strain K12): mgsA, Methylglyoxal synthase (P0A731; experimental; PMID:11389594, PMID:15049687, PMID:9665712)
- Oryctolagus cuniculus (Rabbit): TPI1, Triosephosphate isomerase (P00939; experimental; PMID:2021650)
- Acholeplasma laidlawii (strain PG-8A): mgsA, Methylglyoxal synthase (A9NF94; by sequence model)
- Actinobacillus pleuropneumoniae serotype 3 (strain JL03): mgsA, Methylglyoxal synthase (B0BR90; by sequence model)
- Actinobacillus pleuropneumoniae serotype 5b (strain L20): mgsA, Methylglyoxal synthase (A3N2E6; by sequence model)
- Actinobacillus pleuropneumoniae serotype 7 (strain AP76): mgsA, Methylglyoxal synthase (B3H2I5; by sequence model)
- Aeromonas salmonicida (strain A449): mgsA, Methylglyoxal synthase (A4SIB9; by sequence model)
- Agrobacterium fabrum (strain C58 / ATCC 33970) (Agrobacterium tumefaciens (strain C58)): mgsA, Methylglyoxal synthase (Q8UIV6; by sequence model)
- Aliivibrio fischeri (strain ATCC 700601 / ES114) (Vibrio fischeri): mgsA, Methylglyoxal synthase (Q5E4D0; by sequence model)
- Aliivibrio fischeri (strain MJ11) (Vibrio fischeri): mgsA, Methylglyoxal synthase (B5FF54; by sequence model)
- Aliivibrio salmonicida (strain LFI1238) (Vibrio salmonicida (strain LFI1238)): mgsA, Methylglyoxal synthase (B6EI79; by sequence model)
- Alkaliphilus metalliredigens (strain QYMF): mgsA, Methylglyoxal synthase (A6TQI6; by sequence model)
- Bacillus anthracis: mgsA, Methylglyoxal synthase (Q81ST9; by sequence model)
- Bacillus anthracis (strain A0248): mgsA, Methylglyoxal synthase (C3P5Q3; by sequence model)
- Bacillus anthracis (strain CDC 684 / NRRL 3495): mgsA, Methylglyoxal synthase (C3L8Q6; by sequence model)
- Bacillus cereus (strain 03BB102): mgsA, Methylglyoxal synthase (C1EN30; by sequence model)
- Bacillus cereus (strain AH187): mgsA, Methylglyoxal synthase (B7HL47; by sequence model)
- Bacillus cereus (strain AH820): mgsA, Methylglyoxal synthase (B7JH18; by sequence model)
- Bacillus cereus (strain ATCC 10987 / NRS 248): mgsA, Methylglyoxal synthase (Q73AW0; by sequence model)
- Bacillus cereus (strain ATCC 14579 / DSM 31 / CCUG 7414 / JCM 2152 / NBRC 15305 / NCIMB 9373 / NCTC 2599 / NRRL B-3711): mgsA, Methylglyoxal synthase (Q81FP3; by sequence model)
- Bacillus cereus (strain B4264): mgsA, Methylglyoxal synthase (B7HHT7; by sequence model)
- Bacillus cereus (strain G9842): mgsA, Methylglyoxal synthase (B7IPB1; by sequence model)
- Bacillus cereus (strain Q1): mgsA, Methylglyoxal synthase (B9IVQ6; by sequence model)
- Bacillus cereus (strain ZK / E33L): mgsA, Methylglyoxal synthase (Q63DJ9; by sequence model)
- Bacillus cytotoxicus (strain DSM 22905 / CIP 110041 / 391-98 / NVH 391-98): mgsA, Methylglyoxal synthase (A7GN71; by sequence model)
- Bacillus licheniformis (strain ATCC 14580 / DSM 13 / JCM 2505 / CCUG 7422 / NBRC 12200 / NCIMB 9375 / NCTC 10341 / NRRL NRS-1264 / Gibson 46): mgsA, Methylglyoxal synthase (Q65I51; by sequence model)
- Bacillus mycoides (strain KBAB4) (Bacillus weihenstephanensis): mgsA, Methylglyoxal synthase (A9VME4; by sequence model)
- Bacillus pumilus (strain SAFR-032): mgsA, Methylglyoxal synthase (A8FEI2; by sequence model)
- Bacillus subtilis (strain 168): mgsA, Methylglyoxal synthase (P42980; by sequence model)
- Bacillus thuringiensis (strain Al Hakam): mgsA, Methylglyoxal synthase (A0RBY7; by sequence model)
- Bacillus thuringiensis subsp. konkukian (strain 97-27): mgsA, Methylglyoxal synthase (Q6HL22; by sequence model)
- Bacillus velezensis (strain DSM 23117 / BGSC 10A6 / LMG 26770 / FZB42) (Bacillus amyloliquefaciens subsp. plantarum): mgsA, Methylglyoxal synthase (A7Z5Z9; by sequence model)
- Borrelia garinii subsp. bavariensis (strain ATCC BAA-2496 / DSM 23469 / PBi) (Borreliella bavariensis): mgsA, Methylglyoxal synthase (Q661Q5; by sequence model)
- Borreliella afzelii (strain PKo) (Borrelia afzelii): mgsA, Methylglyoxal synthase (Q0SNF0; by sequence model)
- Borreliella burgdorferi (strain ATCC 35210 / DSM 4680 / CIP 102532 / B31) (Borrelia burgdorferi): mgsA, Methylglyoxal synthase (O51339; by sequence model)
- Borreliella burgdorferi (strain ZS7) (Borrelia burgdorferi): mgsA, Methylglyoxal synthase (B7J1T7; by sequence model)
- Bos taurus (Bovine): TPI1, Triosephosphate isomerase (Q5E956; by similarity)
- Brevibacillus brevis (strain 47 / JCM 6285 / NBRC 100599): mgsA, Methylglyoxal synthase (C0ZCG5; by sequence model)
- Brucella abortus (strain 2308): mgsA, Methylglyoxal synthase (Q2YJP0; by sequence model)
- Brucella abortus (strain S19): mgsA, Methylglyoxal synthase (B2SC33; by sequence model)
- Brucella abortus biovar 1 (strain 9-941): mgsA, Methylglyoxal synthase (P0CB36; by sequence model)
- Brucella anthropi (strain ATCC 49188 / DSM 6882 / CCUG 24695 / JCM 21032 / LMG 3331 / NBRC 15819 / NCTC 12168 / Alc 37) (Ochrobactrum anthropi): mgsA, Methylglyoxal synthase (A6WYJ6; by sequence model)
- Brucella canis (strain ATCC 23365 / NCTC 10854 / RM-666): mgsA, Methylglyoxal synthase (A9MCX4; by sequence model)
- Brucella melitensis biotype 1 (strain ATCC 23456 / CCUG 17765 / NCTC 10094 / 16M): mgsA, Methylglyoxal synthase (P0A3Q2; by sequence model)
- Brucella melitensis biotype 2 (strain ATCC 23457): mgsA, Methylglyoxal synthase (C0RMI7; by sequence model)
- Brucella ovis (strain ATCC 25840 / 63/290 / NCTC 10512): mgsA, Methylglyoxal synthase (A5VVV1; by sequence model)
- Brucella suis (strain ATCC 23445 / NCTC 10510): mgsA, Methylglyoxal synthase (A9WW58; by sequence model)
- Brucella suis biovar 1 (strain 1330): mgsA, Methylglyoxal synthase (P0A3Q3; by sequence model)
- Burkholderia ambifaria (strain ATCC BAA-244 / DSM 16087 / CCUG 44356 / LMG 19182 / AMMD) (Burkholderia cepacia (strain AMMD)): mgsA, Methylglyoxal synthase (Q0BD88; by sequence model)
- Burkholderia ambifaria (strain MC40-6): mgsA, Methylglyoxal synthase (B1YU46; by sequence model)
- Burkholderia cenocepacia (strain ATCC BAA-245 / DSM 16553 / LMG 16656 / NCTC 13227 / J2315 / CF5610) (Burkholderia cepacia (strain J2315)): mgsA, Methylglyoxal synthase (B4E5R3; by sequence model)
- Burkholderia cenocepacia (strain HI2424): mgsA, Methylglyoxal synthase (A0K965; by sequence model)
- Burkholderia lata (strain ATCC 17760 / DSM 23089 / LMG 22485 / NCIMB 9086 / R18194 / 383): mgsA, Methylglyoxal synthase (Q39EA4; by sequence model)
- Burkholderia mallei (strain ATCC 23344): mgsA, Methylglyoxal synthase (Q62IJ3; by sequence model)
- Burkholderia mallei (strain NCTC 10229): mgsA, Methylglyoxal synthase (A2S4A9; by sequence model)
- Burkholderia mallei (strain NCTC 10247): mgsA, Methylglyoxal synthase (A3MI51; by sequence model)
- Burkholderia mallei (strain SAVP1): mgsA, Methylglyoxal synthase (A1V2G6; by sequence model)
- Burkholderia multivorans (strain ATCC 17616 / 249): mgsA, Methylglyoxal synthase (A9AJK3; by sequence model)
- Burkholderia orbicola (strain AU 1054): mgsA, Methylglyoxal synthase (Q1BUX2; by sequence model)
- Burkholderia orbicola (strain MC0-3): mgsA, Methylglyoxal synthase (B1JW38; by sequence model)
- Burkholderia pseudomallei (strain 1106a): mgsA, Methylglyoxal synthase (A3NT52; by sequence model)
- Burkholderia pseudomallei (strain 1710b): mgsA, Methylglyoxal synthase (Q3JUF3; by sequence model)
- Burkholderia pseudomallei (strain 668): mgsA, Methylglyoxal synthase (A3N7G3; by sequence model)
- Burkholderia pseudomallei (strain K96243): mgsA, Methylglyoxal synthase (Q63VS6; by sequence model)
- Burkholderia thailandensis (strain ATCC 700388 / DSM 13276 / CCUG 48851 / CIP 106301 / E264): mgsA, Methylglyoxal synthase (Q2SZS7; by sequence model)
- Burkholderia vietnamiensis (strain G4 / LMG 22486) (Burkholderia cepacia (strain R1808)): mgsA, Methylglyoxal synthase (A4JGH2; by sequence model)
- Caenorhabditis elegans: tpi-1, Triosephosphate isomerase (Q10657; by similarity)
- Caldanaerobacter subterraneus subsp. tengcongensis (strain DSM 15242 / JCM 11007 / NBRC 100824 / MB4) (Thermoanaerobacter tengcongensis): mgsA, Methylglyoxal synthase (Q8RBB6; by sequence model)
- Caldicellulosiruptor bescii (strain ATCC BAA-1888 / DSM 6725 / KCTC 15123 / Z-1320) (Anaerocellum thermophilum): mgsA, Methylglyoxal synthase (B9MRV5; by sequence model)
- Caldicellulosiruptor saccharolyticus (strain ATCC 43494 / DSM 8903 / Tp8T 6331): mgsA, Methylglyoxal synthase (A4XKM4; by sequence model)
- Canis lupus familiaris (Dog) (Canis familiaris): TPI1, Triosephosphate isomerase (P54714; by similarity)
- Carboxydothermus hydrogenoformans (strain ATCC BAA-161 / DSM 6008 / Z-2901): mgsA, Methylglyoxal synthase (Q3AEV6; by sequence model)
- Cellvibrio japonicus (strain Ueda107) (Pseudomonas fluorescens subsp. cellulosa): mgsA, Methylglyoxal synthase (B3PFP8; by sequence model)
- Citrobacter koseri (strain ATCC BAA-895 / CDC 4225-83 / SGSC4696): mgsA, Methylglyoxal synthase (A8AIB5; by sequence model)
- Clostridioides difficile (strain 630) (Peptoclostridium difficile): mgsA, Methylglyoxal synthase (Q18B16; by sequence model)
- Clostridium acetobutylicum (strain ATCC 824 / DSM 792 / JCM 1419 / IAM 19013 / LMG 5710 / NBRC 13948 / NRRL B-527 / VKM B-1787 / 2291 / W): mgsA, Methylglyoxal synthase (Q97IN6; by sequence model)
- Clostridium beijerinckii (strain ATCC 51743 / NCIMB 8052) (Clostridium acetobutylicum): mgsA, Methylglyoxal synthase (A6LPD6; by sequence model)
- Clostridium botulinum (strain Alaska E43 / Type E3): mgsA, Methylglyoxal synthase (B2V099; by sequence model)
- Clostridium botulinum (strain Eklund 17B / Type B): mgsA, Methylglyoxal synthase (B2TK64; by sequence model)
- Clostridium novyi (strain NT): mgsA, Methylglyoxal synthase (A0PZH3; by sequence model)
- Clostridium perfringens (strain 13 / Type A): mgsA, Methylglyoxal synthase (Q8XLN2; by sequence model)
- Clostridium perfringens (strain ATCC 13124 / DSM 756 / JCM 1290 / NCIMB 6125 / NCTC 8237 / Type A): mgsA, Methylglyoxal synthase (Q0TRM9; by sequence model)
- Clostridium perfringens (strain SM101 / Type A): mgsA, Methylglyoxal synthase (Q0SU08; by sequence model)
- Coxiella burnetii (strain Dugway 5J108-111): mgsA, Methylglyoxal synthase (A9KFK7; by sequence model)
- Coxiella burnetii (strain RSA 331 / Henzerling II): mgsA, Methylglyoxal synthase (A9ND61; by sequence model)
- Coxiella burnetii (strain RSA 493 / Nine Mile phase I): mgsA, Methylglyoxal synthase (Q83D86; by sequence model)
- Cronobacter sakazakii (strain ATCC BAA-894) (Enterobacter sakazakii): mgsA, Methylglyoxal synthase (A7ME47; by sequence model)
- Cupriavidus metallidurans (strain ATCC 43123 / DSM 2839 / NBRC 102507 / CH34) (Ralstonia metallidurans): mgsA, Methylglyoxal synthase (Q1LQ98; by sequence model)
- Cupriavidus pinatubonensis (strain JMP 134 / LMG 1197) (Cupriavidus necator (strain JMP 134)): mgsA, Methylglyoxal synthase (Q46YB8; by sequence model)
- Cupriavidus taiwanensis (strain DSM 17343 / BCRC 17206 / CCUG 44338 / CIP 107171 / LMG 19424 / R1) (Ralstonia taiwanensis (strain LMG 19424)): mgsA, Methylglyoxal synthase (B3R3G1; by sequence model)
- Danio rerio (Zebrafish) (Brachydanio rerio): tpi1a, Triosephosphate isomerase A (Q1MTI4; by similarity); tpi1b, Triosephosphate isomerase B (Q90XG0; by similarity)
- Edwardsiella ictaluri (strain 93-146): mgsA, Methylglyoxal synthase (C5BDP0; by sequence model)
- Enterobacter sp. (strain 638): mgsA, Methylglyoxal synthase (A4W8X5; by sequence model)
- Enterococcus faecalis (strain ATCC 700802 / V583): mgsA, Methylglyoxal synthase (Q837A4; by sequence model)
- Erwinia tasmaniensis (strain DSM 17950 / CFBP 7177 / CIP 109463 / NCPPB 4357 / Et1/99): mgsA, Methylglyoxal synthase (B2VDH0; by sequence model)
- Escherichia coli (strain 55989 / EAEC): mgsA, Methylglyoxal synthase (B7LE63; by sequence model)
- Escherichia coli (strain ATCC 8739 / DSM 1576 / NBRC 3972 / NCIMB 8545 / WDCM 00012 / Crooks): mgsA, Methylglyoxal synthase (B1IVW9; by sequence model)
- Escherichia coli (strain K12 / DH10B): mgsA, Methylglyoxal synthase (B1X8R7; by sequence model)
- Escherichia coli (strain K12 / MC4100 / BW2952): mgsA, Methylglyoxal synthase (C4ZQ89; by sequence model)
- Escherichia coli (strain SE11): mgsA, Methylglyoxal synthase (B6I938; by sequence model)
- Escherichia coli (strain SMS-3-5 / SECEC): mgsA, Methylglyoxal synthase (B1LJ35; by sequence model)
- Escherichia coli O127:H6 (strain E2348/69 / EPEC): mgsA, Methylglyoxal synthase (B7UN42; by sequence model)
- Escherichia coli O139:H28 (strain E24377A / ETEC): mgsA, Methylglyoxal synthase (A7ZK67; by sequence model)
- Escherichia coli O157:H7: mgsA, Methylglyoxal synthase (P0A732; by sequence model)
- Escherichia coli O157:H7 (strain EC4115 / EHEC): mgsA, Methylglyoxal synthase (B5YT93; by sequence model)
- Escherichia coli O17:K52:H18 (strain UMN026 / ExPEC): mgsA, Methylglyoxal synthase (B7N3C6; by sequence model)
- Escherichia coli O45:K1 (strain S88 / ExPEC): mgsA, Methylglyoxal synthase (B7MIB7; by sequence model)
- Escherichia coli O6:H1 (strain CFT073 / ATCC 700928 / UPEC): mgsA, Methylglyoxal synthase (Q8FJ74; by sequence model)
- Escherichia coli O7:K1 (strain IAI39 / ExPEC): mgsA, Methylglyoxal synthase (B7NLF4; by sequence model)
- Escherichia coli O8 (strain IAI1): mgsA, Methylglyoxal synthase (B7M892; by sequence model)
- Escherichia coli O81 (strain ED1a): mgsA, Methylglyoxal synthase (B7MS74; by sequence model)
- Escherichia coli O9:H4 (strain HS): mgsA, Methylglyoxal synthase (A7ZYR5; by sequence model)
- Escherichia fergusonii (strain ATCC 35469 / DSM 13698 / CCUG 18766 / IAM 14443 / JCM 21226 / LMG 7866 / NBRC 102419 / NCTC 12128 / CDC 0568-73): mgsA, Methylglyoxal synthase (B7LNX3; by sequence model)
- Exiguobacterium artemiae (strain DSM 17290 / CCUG 55495 / CIP 109462 / JCM 13490 / 255-15) (Exiguobacterium sibiricum): mgsA, Methylglyoxal synthase (B1YKL9; by sequence model)
- Exiguobacterium sp. (strain ATCC BAA-1283 / AT1b): mgsA, Methylglyoxal synthase (C4L0B0; by sequence model)
- Gallus gallus (Chicken): TPI1, Triosephosphate isomerase (P00940; by similarity)
- Geobacillus kaustophilus (strain HTA426): mgsA, Methylglyoxal synthase (Q5KXW7; by sequence model)
- Geobacillus sp. (strain WCH70): mgsA, Methylglyoxal synthase (C5D3B8; by sequence model)
- Geobacillus thermodenitrificans (strain NG80-2): mgsA, Methylglyoxal synthase (A4IQ66; by sequence model)
- Giardia intestinalis (Giardia lamblia): Triosephosphate isomerase (P36186; by similarity)
- Gillisella ampelina (strain ATCC BAA-846 / DSM 112012 / S4) (Agrobacterium vitis): mgsA, Methylglyoxal synthase (B9JYQ6; by sequence model)
- Gorilla gorilla gorilla (Western lowland gorilla): TPI1, Triosephosphate isomerase (Q2QD07; by similarity)
- Haemophilus influenzae (strain 86-028NP): mgsA, Methylglyoxal synthase (Q4QJW2; by sequence model)
- Haemophilus influenzae (strain ATCC 51907 / DSM 11121 / KW20 / Rd): mgsA, Methylglyoxal synthase (P45120; by sequence model)
- Haemophilus influenzae (strain PittEE): mgsA, Methylglyoxal synthase (A5UBP8; by sequence model)
- Haemophilus influenzae (strain PittGG): mgsA, Methylglyoxal synthase (A5UF70; by sequence model)
- Hahella chejuensis (strain KCTC 2396): mgsA, Methylglyoxal synthase (Q2SK75; by sequence model)
- Halalkalibacterium halodurans (strain ATCC BAA-125 / DSM 18197 / FERM 7344 / JCM 9153 / C-125) (Bacillus halodurans): mgsA, Methylglyoxal synthase (Q9KC92; by sequence model)
- Histophilus somni (strain 129Pt) (Haemophilus somnus): mgsA, Methylglyoxal synthase (Q0I4N3; by sequence model)
- Histophilus somni (strain 2336) (Haemophilus somnus): mgsA, Methylglyoxal synthase (B0UW70; by sequence model)
- Homo sapiens (Human): TPI1, Triosephosphate isomerase (P60174; by similarity)
- Klebsiella variicola (strain 342) (Klebsiella pneumoniae): mgsA, Methylglyoxal synthase (B5XY41; by sequence model)
- Latilactobacillus sakei subsp. sakei (strain 23K) (Lactobacillus sakei subsp. sakei): mgsA, Methylglyoxal synthase (Q38WH3; by sequence model)
- Latimeria chalumnae (Coelacanth): Triosephosphate isomerase (P00941; by similarity)
- Leptospira borgpetersenii serovar Hardjo-bovis (strain JB197): mgsA, Methylglyoxal synthase (Q04UA7; by sequence model)
- Leptospira borgpetersenii serovar Hardjo-bovis (strain L550): mgsA, Methylglyoxal synthase (Q053R1; by sequence model)
- Leptospira interrogans serogroup Icterohaemorrhagiae serovar Lai (strain 56601): mgsA, Methylglyoxal synthase (Q8F7N5; by sequence model)
- Leptospira interrogans serogroup Icterohaemorrhagiae serovar copenhageni (strain Fiocruz L1-130): mgsA, Methylglyoxal synthase (Q72NU6; by sequence model)
- Listeria innocua serovar 6a (strain ATCC BAA-680 / CLIP 11262): mgsA, Methylglyoxal synthase (Q92AA2; by sequence model)
- Listeria monocytogenes serotype 4a (strain HCC23): mgsA, Methylglyoxal synthase (B8DC20; by sequence model)
- Listeria monocytogenes serotype 4b (strain CLIP80459): mgsA, Methylglyoxal synthase (C1KWK6; by sequence model)
- Listeria monocytogenes serotype 4b (strain F2365): mgsA, Methylglyoxal synthase (Q71YA9; by sequence model)
- Listeria monocytogenes serovar 1/2a (strain ATCC BAA-679 / EGD-e): mgsA, Methylglyoxal synthase (Q8Y5Z7; by sequence model)
- Listeria welshimeri serovar 6b (strain ATCC 35897 / DSM 20650 / CCUG 15529 / CIP 8149 / NCTC 11857 / SLCC 5334 / V8): mgsA, Methylglyoxal synthase (A0AK11; by sequence model)
- Lysinibacillus sphaericus (strain C3-41): mgsA, Methylglyoxal synthase (B1HTF1; by sequence model)
- Macaca fascicularis (Crab-eating macaque) (Cynomolgus monkey): TPI1, Triosephosphate isomerase (Q60HC9; by similarity)
- Macaca mulatta (Rhesus macaque): TPI1, Triosephosphate isomerase (P15426; by similarity)
- Mannheimia succiniciproducens (strain KCTC 0769BP / MBEL55E): mgsA, Methylglyoxal synthase (Q65UB4; by sequence model)
- Maridesulfovibrio salexigens (strain ATCC 14822 / DSM 2638 / NCIMB 8403 / VKM B-1763) (Desulfovibrio salexigens): mgsA, Methylglyoxal synthase (C6BZQ4; by sequence model)
- Mesocricetus auratus (Golden hamster): TPI1, Triosephosphate isomerase (P86216; by similarity)
- Moorella thermoacetica (strain ATCC 39073 / JCM 9320): mgsA, Methylglyoxal synthase (Q2RJ00; by sequence model)
- Mus musculus (Mouse): Tpi1, Triosephosphate isomerase (P17751; by similarity)
- Natranaerobius thermophilus (strain ATCC BAA-1301 / DSM 18059 / JW/NM-WN-LF): mgsA, Methylglyoxal synthase (B2A7A5; by sequence model)
- Oceanobacillus iheyensis (strain DSM 14371 / CIP 107618 / JCM 11309 / KCTC 3954 / HTE831): mgsA, Methylglyoxal synthase (Q8EQD4; by sequence model)
- Oleidesulfovibrio alaskensis (strain ATCC BAA-1058 / DSM 17464 / G20) (Desulfovibrio alaskensis): mgsA, Methylglyoxal synthase (Q30ZX0; by sequence model)
- Oryzias latipes (Japanese rice fish) (Japanese killifish): tpi1, Triosephosphate isomerase (Q589R5; by similarity)
- Pan troglodytes (Chimpanzee): TPI1, Triosephosphate isomerase (P60175; by similarity)
- Pasteurella multocida (strain Pm70): mgsA, Methylglyoxal synthase (Q9CNN3; by sequence model)
- Pectobacterium atrosepticum (strain SCRI 1043 / ATCC BAA-672) (Erwinia carotovora subsp. atroseptica): mgsA, Methylglyoxal synthase (Q6D6C8; by sequence model)
- Pectobacterium carotovorum subsp. carotovorum (strain PC1): mgsA, Methylglyoxal synthase (C6DKX3; by sequence model)
- Photobacterium profundum (strain SS9): mgsA, Methylglyoxal synthase (Q6LST5; by sequence model)
- Photorhabdus laumondii subsp. laumondii (strain DSM 15139 / CIP 105565 / TT01) (Photorhabdus luminescens subsp. laumondii): mgsA, Methylglyoxal synthase (Q7N5Z7; by sequence model)
- Pongo abelii (Sumatran orangutan) (Pongo pygmaeus abelii): TPI1, Triosephosphate isomerase (Q5R928; by similarity)
- Procambarus clarkii (Red swamp crayfish) (Cambarus clarkii): Triosephosphate isomerase (F5A6E9; by similarity)
- Proteus mirabilis (strain HI4320): mgsA, Methylglyoxal synthase (B4EVE1; by sequence model)
- Pseudoalteromonas atlantica (strain T6c / ATCC BAA-1087): mgsA, Methylglyoxal synthase (Q15X77; by sequence model)
- Pseudoalteromonas translucida (strain TAC 125): mgsA, Methylglyoxal synthase (Q3IES7; by sequence model)
- Psychromonas ingrahamii (strain DSM 17664 / CCUG 51855 / 37): mgsA, Methylglyoxal synthase (A1SR75; by sequence model)
- Ralstonia nicotianae (strain ATCC BAA-1114 / GMI1000) (Ralstonia solanacearum): mgsA, Methylglyoxal synthase (Q8XXD0; by sequence model)
- Rattus norvegicus (Rat): Tpi1, Triosephosphate isomerase (P48500; by similarity)
- Rhizobium etli (strain ATCC 51251 / DSM 11541 / JCM 21823 / NBRC 15573 / CFN 42): mgsA, Methylglyoxal synthase (Q2KDT8; by sequence model)
- Rhizobium etli (strain CIAT 652): mgsA, Methylglyoxal synthase (B3PXK7; by sequence model)
- Rhizobium meliloti (strain 1021) (Ensifer meliloti) (Sinorhizobium meliloti): mgsA, Methylglyoxal synthase (Q92T28; by sequence model)
- Rhizobium rhizogenes (strain K84 / ATCC BAA-868) (Agrobacterium radiobacter): mgsA, Methylglyoxal synthase (B9J6R7; by sequence model)
- Saccharophagus degradans (strain 2-40 / ATCC 43961 / DSM 17024): mgsA, Methylglyoxal synthase (Q21L65; by sequence model)
- Salmonella agona (strain SL483): mgsA, Methylglyoxal synthase (B5F1W0; by sequence model)
- Salmonella arizonae (strain ATCC BAA-731 / CDC346-86 / RSK2980): mgsA, Methylglyoxal synthase (A9MHS6; by sequence model)
- Salmonella choleraesuis (strain SC-B67): mgsA, Methylglyoxal synthase (Q57QS7; by sequence model)
- Salmonella dublin (strain CT_02021853): mgsA, Methylglyoxal synthase (B5FR06; by sequence model)
- Salmonella enteritidis PT4 (strain P125109): mgsA, Methylglyoxal synthase (B5QZG6; by sequence model)
- Salmonella gallinarum (strain 287/91 / NCTC 13346): mgsA, Methylglyoxal synthase (B5R6C9; by sequence model)
- Salmonella heidelberg (strain SL476): mgsA, Methylglyoxal synthase (B4TE03; by sequence model)
- Salmonella newport (strain SL254): mgsA, Methylglyoxal synthase (B4T206; by sequence model)
- Salmonella paratyphi A (strain AKU_12601): mgsA, Methylglyoxal synthase (B5BBK4; by sequence model)
- Salmonella paratyphi A (strain ATCC 9150 / SARB42): mgsA, Methylglyoxal synthase (Q5PGC6; by sequence model)
- Salmonella paratyphi B (strain ATCC BAA-1250 / SPB7): mgsA, Methylglyoxal synthase (A9N6W4; by sequence model)
- Salmonella paratyphi C (strain RKS4594): mgsA, Methylglyoxal synthase (C0Q8C9; by sequence model)
- Salmonella schwarzengrund (strain CVM19633): mgsA, Methylglyoxal synthase (B4TSI9; by sequence model)
- Salmonella typhi: mgsA, Methylglyoxal synthase (P65351; by sequence model)
- Salmonella typhimurium (strain LT2 / SGSC1412 / ATCC 700720): mgsA, Methylglyoxal synthase (P65350; by sequence model)
- Scylla paramamosain (Mud crab): Triosephosphate isomerase (A0A1L5YRA2; by similarity)
- Serratia proteamaculans (strain 568): mgsA, Methylglyoxal synthase (A8GCM4; by sequence model)
- Shigella boydii serotype 18 (strain CDC 3083-94 / BS512): mgsA, Methylglyoxal synthase (B2TTT1; by sequence model)
- Shigella flexneri: mgsA, Methylglyoxal synthase (P0A733; by sequence model)
- Shouchella clausii (strain KSM-K16) (Alkalihalobacillus clausii): mgsA, Methylglyoxal synthase (Q5WGQ3; by sequence model)
- Sinorhizobium fredii (strain NBRC 101917 / NGR234): mgsA, Methylglyoxal synthase (C3MBY3; by sequence model)
- Sodalis glossinidius (strain morsitans): mgsA, Methylglyoxal synthase (Q2NU68; by sequence model)
- Sus scrofa (Pig): TPI1, Triosephosphate isomerase (Q29371; by similarity)
- Symbiobacterium thermophilum (strain DSM 24528 / JCM 14929 / IAM 14863 / T): mgsA, Methylglyoxal synthase (Q67NW2; by sequence model)
- Teredinibacter turnerae (strain ATCC 39867 / T7901): mgsA, Methylglyoxal synthase (C5BMN7; by sequence model)
- Thermoanaerobacter pseudethanolicus (strain ATCC 33223 / 39E) (Clostridium thermohydrosulfuricum): mgsA, Methylglyoxal synthase (B0KAD1; by sequence model)
- Thermoanaerobacter sp. (strain X514): mgsA, Methylglyoxal synthase (B0K427; by sequence model)
- Thermoanaerobacterium thermosaccharolyticum (Clostridium thermosaccharolyticum): mgsA, Methylglyoxal synthase (Q9XCV1; by sequence model)
- Thermotoga maritima (strain ATCC 43589 / DSM 3109 / JCM 10099 / NBRC 100826 / MSB8): mgsA, Methylglyoxal synthase (Q9X0R7; by sequence model)
- Thermus thermophilus (strain ATCC 27634 / DSM 579 / HB8): mgsA, Methylglyoxal synthase (Q5SHD6; by sequence model)
- Thermus thermophilus (strain ATCC BAA-163 / DSM 7039 / HB27): mgsA, Methylglyoxal synthase (Q72HP3; by sequence model)
- Treponema socranskii: mgsA, Methylglyoxal synthase (P58761; by sequence model)
- Vibrio atlanticus (strain LGP32) (Vibrio splendidus (strain Mel32)): mgsA, Methylglyoxal synthase (B7VS36; by sequence model)
- Vibrio campbellii (strain ATCC BAA-1116): mgsA, Methylglyoxal synthase (A7N2T8; by sequence model)
- Vibrio cholerae serotype O1 (strain ATCC 39315 / El Tor Inaba N16961): mgsA, Methylglyoxal synthase (Q9KLN2; by sequence model)
- Vibrio cholerae serotype O1 (strain ATCC 39541 / Classical Ogawa 395 / O395): mgsA, Methylglyoxal synthase (A5EZV8; by sequence model)
- Vibrio cholerae serotype O1 (strain M66-2): mgsA, Methylglyoxal synthase (C3LVX6; by sequence model)
- Vibrio parahaemolyticus serotype O3:K6 (strain RIMD 2210633): mgsA, Methylglyoxal synthase (Q87ID3; by sequence model)
- Vibrio vulnificus (strain CMCP6): mgsA, Methylglyoxal synthase (Q8D7M9; by sequence model)
- Vibrio vulnificus (strain YJ016): mgsA, Methylglyoxal synthase (Q7MEP0; by sequence model)
- Xenopus laevis (African clawed frog): tpi1, Triosephosphate isomerase (Q7ZWN5; by similarity)
- Xenopus tropicalis (Western clawed frog) (Silurana tropicalis): tpi1, Triosephosphate isomerase (B0BM40; by similarity)
- Yersinia enterocolitica serotype O:8 / biotype 1B (strain NCTC 13174 / 8081): mgsA, Methylglyoxal synthase (A1JMV3; by sequence model)
- Yersinia pestis: mgsA, Methylglyoxal synthase (Q8ZG71; by sequence model)
- Yersinia pestis (strain Pestoides F): mgsA, Methylglyoxal synthase (A4TKV8; by sequence model)
- Yersinia pestis bv. Antiqua (strain Angola): mgsA, Methylglyoxal synthase (A9R2N5; by sequence model)
- Yersinia pestis bv. Antiqua (strain Antiqua): mgsA, Methylglyoxal synthase (Q1CA21; by sequence model)
- Yersinia pestis bv. Antiqua (strain Nepal516): mgsA, Methylglyoxal synthase (Q1CGL4; by sequence model)
- Yersinia pseudotuberculosis serotype I (strain IP32953): mgsA, Methylglyoxal synthase (Q66CE4; by sequence model)
- Yersinia pseudotuberculosis serotype IB (strain PB1/+): mgsA, Methylglyoxal synthase (B2JYU0; by sequence model)
- Yersinia pseudotuberculosis serotype O:1b (strain IP 31758): mgsA, Methylglyoxal synthase (A7FJS2; by sequence model)
- Yersinia pseudotuberculosis serotype O:3 (strain YPIII): mgsA, Methylglyoxal synthase (B1JQQ0; by sequence model)

Literature: PMID:11945670, PMID:7240200, PMID:11945504
